Key components of the endocannabinoid system (ECS)
The Potential Role of Cannabidiol in Cosmetic Dermatology: A Literature Review. Ai Kuzumi, et al. Am J Clin Dermatol. 2024 Oct 5;25(6). PMC11511700, F1

Key components of the endocannabinoid system (ECS). The ECS consists of endocannabinoids, endocannabinoid receptors, and anabolic and catabolic enzymes of the endocannabinoids. N-arachidonoylethanolamine (AEA) and N-arachidonoylethanolamine (2-AG) represent two major endocannabinoids in the human body. N-arachidonoylethanolamine is synthesized from phospholipids by several pathways, the major pathway involving the anabolic enzyme N-acylphosphatidylethanolamine phospholipase D (NAPE-PDL). N-arachidonoylethanolamine is mainly degraded to arachidonic acid and ethanolamine by fatty acid amide hydrolase (FAAH). The synthesis of 2-AG involves a signaling pathway starting from phosphatidylinositol-4,5-bisphosphate (PIP2) and triacylglycerol (TAG) and is mediated by diacylglycerol lipase (DAGL)-α and DAGLβ. N-arachidonoylethanolamine is mainly degraded to arachidonic acid and glycerol by monoacylglycerol lipase (MAGL). N-arachidonoylethanolamine and 2-AG exert diverse physiological actions through cannabinoid receptors including cannabinoid receptor 1 (CB1R), cannabinoid receptor 2 (CB2R), transient receptor potential channels (TRPV1, TRPV2, TRPV3, TRPV4, TRPM8, and TRPA1), orphan G protein-coupled receptors [GPCRs] (GPR18, GPR55, and GPR119), and peroxisome proliferator-activated receptors (PPARα and PPARγ). ECB endocannabinoid, TRP transient receptor potential

Candidate Homo sapiens genes, from OCR of the figure and alias matching: FAAH, FA2H, TMED7, LINC01194, MGLL, CNR1
